Inulin (part 4 of 9)
Mus musculus, Comparative Toxicogenomics Database, MeSH D007444

- [perfluorooctane sulfonic acid co-treated with Inulin] results in decreased expression of FIGNL2 mRNA (PMID 36331819)
- [perfluorooctane sulfonic acid co-treated with Inulin] results in increased expression of FITM1 mRNA (PMID 36331819)
- [perfluorooctane sulfonic acid co-treated with Inulin] results in increased expression of FKBP1A mRNA (PMID 36331819)
- [perfluorooctane sulfonic acid co-treated with Inulin] results in decreased expression of FKTN mRNA (PMID 36331819)
- [perfluorooctane sulfonic acid co-treated with Inulin] results in increased expression of FLACC1 mRNA (PMID 36331819)
- [perfluorooctane sulfonic acid co-treated with Inulin] results in decreased expression of FLNA mRNA (PMID 36331819)
- [perfluorooctane sulfonic acid co-treated with Inulin] results in decreased expression of FLNB mRNA (PMID 36331819)
- [perfluorooctane sulfonic acid co-treated with Inulin] results in increased expression of FLOT1 mRNA (PMID 36331819)
- [perfluorooctane sulfonic acid co-treated with Inulin] results in increased expression of FLVCR2 mRNA (PMID 36331819)
- [perfluorooctane sulfonic acid co-treated with Inulin] results in increased expression of FMN2 mRNA (PMID 36331819)
- [perfluorooctane sulfonic acid co-treated with Inulin] results in decreased expression of FMO3 mRNA (PMID 36331819)
- [perfluorooctane sulfonic acid co-treated with Inulin] results in increased expression of FMO5 mRNA (PMID 36331819)
- [perfluorooctane sulfonic acid co-treated with Inulin] results in decreased expression of FMOD mRNA (PMID 36331819)
- [perfluorooctane sulfonic acid co-treated with Inulin] results in decreased expression of FN1 mRNA (PMID 36331819)
- [perfluorooctane sulfonic acid co-treated with Inulin] results in decreased expression of FNDC10 mRNA (PMID 36331819)
- [perfluorooctane sulfonic acid co-treated with Inulin] results in decreased expression of FOXA3 mRNA (PMID 36331819)
- [perfluorooctane sulfonic acid co-treated with Inulin] results in decreased expression of FOXF1 mRNA (PMID 36331819)
- [perfluorooctane sulfonic acid co-treated with Inulin] results in decreased expression of FOXJ1 mRNA (PMID 36331819)
- [perfluorooctane sulfonic acid co-treated with Inulin] results in decreased expression of FOXP4 mRNA (PMID 36331819)
- [perfluorooctane sulfonic acid co-treated with Inulin] results in decreased expression of FOXQ1 mRNA (PMID 36331819)
- [perfluorooctane sulfonic acid co-treated with Inulin] results in decreased expression of FREM1 mRNA (PMID 36331819)
- [perfluorooctane sulfonic acid co-treated with Inulin] results in decreased expression of FRMD4B mRNA (PMID 36331819)
- [perfluorooctane sulfonic acid co-treated with Inulin] results in decreased expression of FRMD6 mRNA (PMID 36331819)
- [perfluorooctane sulfonic acid co-treated with Inulin] results in decreased expression of FRMD8 mRNA (PMID 36331819)
- [perfluorooctane sulfonic acid co-treated with Inulin] results in decreased expression of FSCN1 mRNA (PMID 36331819)
- [perfluorooctane sulfonic acid co-treated with Inulin] results in decreased expression of FST mRNA (PMID 36331819)
- [perfluorooctane sulfonic acid co-treated with Inulin] results in decreased expression of FSTL1 mRNA (PMID 36331819)
- [perfluorooctane sulfonic acid co-treated with Inulin] results in increased expression of FTH1 mRNA (PMID 36331819)
- [perfluorooctane sulfonic acid co-treated with Inulin] results in increased expression of FTL1 mRNA (PMID 36331819)
- [perfluorooctane sulfonic acid co-treated with Inulin] results in decreased expression of FUOM mRNA (PMID 36331819)
- [perfluorooctane sulfonic acid co-treated with Inulin] results in increased expression of FYB2 mRNA (PMID 36331819)
- [perfluorooctane sulfonic acid co-treated with Inulin] results in decreased expression of FYN mRNA (PMID 36331819)
- [perfluorooctane sulfonic acid co-treated with Inulin] results in decreased expression of G2E3 mRNA (PMID 36331819)
- [perfluorooctane sulfonic acid co-treated with Inulin] results in decreased expression of G6PC1 mRNA (PMID 36331819)
- [perfluorooctane sulfonic acid co-treated with Inulin] results in decreased expression of GAB2 mRNA (PMID 36331819)
- [perfluorooctane sulfonic acid co-treated with Inulin] results in increased expression of GABARAPL1 mRNA (PMID 36331819)
- [perfluorooctane sulfonic acid co-treated with Inulin] results in decreased expression of GABPB2 mRNA (PMID 36331819)
- [perfluorooctane sulfonic acid co-treated with Inulin] results in decreased expression of GABRA3 mRNA (PMID 36331819)
- [perfluorooctane sulfonic acid co-treated with Inulin] results in decreased expression of GABRP mRNA (PMID 36331819)
- [perfluorooctane sulfonic acid co-treated with Inulin] results in increased expression of GADD45B mRNA (PMID 36331819)
- [perfluorooctane sulfonic acid co-treated with Inulin] results in decreased expression of GADD45G mRNA (PMID 36331819)
- [perfluorooctane sulfonic acid co-treated with Inulin] results in increased expression of GADD45GIP1 mRNA (PMID 36331819)
- [perfluorooctane sulfonic acid co-treated with Inulin] results in increased expression of GAL3ST1 mRNA (PMID 36331819)
- [perfluorooctane sulfonic acid co-treated with Inulin] results in increased expression of GALC mRNA (PMID 36331819)
- [perfluorooctane sulfonic acid co-treated with Inulin] results in decreased expression of GALE mRNA (PMID 36331819)
- [perfluorooctane sulfonic acid co-treated with Inulin] results in increased expression of GALK1 mRNA (PMID 36331819)
- [perfluorooctane sulfonic acid co-treated with Inulin] results in decreased expression of GARNL3 mRNA (PMID 36331819)
- [perfluorooctane sulfonic acid co-treated with Inulin] results in decreased expression of GAS6 mRNA (PMID 36331819)
- [perfluorooctane sulfonic acid co-treated with Inulin] results in increased expression of GAS7 mRNA (PMID 36331819)
- [perfluorooctane sulfonic acid co-treated with Inulin] results in increased expression of GATB mRNA (PMID 36331819)
- [perfluorooctane sulfonic acid co-treated with Inulin] results in increased expression of GBE1 mRNA (PMID 36331819)
- [perfluorooctane sulfonic acid co-treated with Inulin] results in increased expression of GBP2B mRNA (PMID 36331819)
- [perfluorooctane sulfonic acid co-treated with Inulin] results in decreased expression of GBP3 mRNA (PMID 36331819)
- [perfluorooctane sulfonic acid co-treated with Inulin] results in increased expression of GCDH mRNA (PMID 36331819)
- [perfluorooctane sulfonic acid co-treated with Inulin] results in increased expression of GCH1 mRNA (PMID 36331819)
- [perfluorooctane sulfonic acid co-treated with Inulin] results in increased expression of GCHFR mRNA (PMID 36331819)
- [perfluorooctane sulfonic acid co-treated with Inulin] results in decreased expression of GCK mRNA (PMID 36331819)
- [perfluorooctane sulfonic acid co-treated with Inulin] results in decreased expression of GCNT2 mRNA (PMID 36331819)
- [perfluorooctane sulfonic acid co-treated with Inulin] results in increased expression of GDA mRNA (PMID 36331819)
- [perfluorooctane sulfonic acid co-treated with Inulin] results in decreased expression of GDAP2 mRNA (PMID 36331819)
- [perfluorooctane sulfonic acid co-treated with Inulin] results in decreased expression of GDF10 mRNA (PMID 36331819)
- [perfluorooctane sulfonic acid co-treated with Inulin] results in increased expression of GDF15 mRNA (PMID 36331819)
- [perfluorooctane sulfonic acid co-treated with Inulin] results in decreased expression of GDF2 mRNA (PMID 36331819)
- [perfluorooctane sulfonic acid co-treated with Inulin] results in decreased expression of GDF3 mRNA (PMID 36331819)
- [perfluorooctane sulfonic acid co-treated with Inulin] results in decreased expression of GDF6 mRNA (PMID 36331819)
- [perfluorooctane sulfonic acid co-treated with Inulin] results in decreased expression of GEM mRNA (PMID 36331819)
- [perfluorooctane sulfonic acid co-treated with Inulin] results in decreased expression of GFRA1 mRNA (PMID 36331819)
- [perfluorooctane sulfonic acid co-treated with Inulin] results in increased expression of GGCX mRNA (PMID 36331819)
- [perfluorooctane sulfonic acid co-treated with Inulin] results in decreased expression of GGT5 mRNA (PMID 36331819)
- [perfluorooctane sulfonic acid co-treated with Inulin] results in increased expression of GGT6 mRNA (PMID 36331819)
- [perfluorooctane sulfonic acid co-treated with Inulin] results in increased expression of GHDC mRNA (PMID 36331819)
- [perfluorooctane sulfonic acid co-treated with Inulin] results in increased expression of GHITM mRNA (PMID 36331819)
- [perfluorooctane sulfonic acid co-treated with Inulin] results in decreased expression of GIGYF2 mRNA (PMID 36331819)
- [perfluorooctane sulfonic acid co-treated with Inulin] results in decreased expression of GJA1 mRNA (PMID 36331819)
- [perfluorooctane sulfonic acid co-treated with Inulin] results in decreased expression of GJB2 mRNA (PMID 36331819)
- [perfluorooctane sulfonic acid co-treated with Inulin] results in decreased expression of GK mRNA (PMID 36331819)
- [perfluorooctane sulfonic acid co-treated with Inulin] results in decreased expression of GLDN mRNA (PMID 36331819)
- [perfluorooctane sulfonic acid co-treated with Inulin] results in decreased expression of GLIPR1 mRNA (PMID 36331819)
- [perfluorooctane sulfonic acid co-treated with Inulin] results in decreased expression of GLIS3 mRNA (PMID 36331819)
- [perfluorooctane sulfonic acid co-treated with Inulin] results in increased expression of GLO1 mRNA (PMID 36331819)
- [perfluorooctane sulfonic acid co-treated with Inulin] results in increased expression of GLRX mRNA (PMID 36331819)
- [perfluorooctane sulfonic acid co-treated with Inulin] results in increased expression of GLRX3 mRNA (PMID 36331819)
- [perfluorooctane sulfonic acid co-treated with Inulin] results in decreased expression of GLS2 mRNA (PMID 36331819)
- [perfluorooctane sulfonic acid co-treated with Inulin] results in decreased expression of GLT28D2 mRNA (PMID 36331819)
- [perfluorooctane sulfonic acid co-treated with Inulin] results in decreased expression of GLYCTK mRNA (PMID 36331819)
- [perfluorooctane sulfonic acid co-treated with Inulin] results in decreased expression of GMEB2 mRNA (PMID 36331819)
- [perfluorooctane sulfonic acid co-treated with Inulin] results in increased expression of GMNN mRNA (PMID 36331819)
- [perfluorooctane sulfonic acid co-treated with Inulin] results in increased expression of GNA12 mRNA (PMID 36331819)
- [perfluorooctane sulfonic acid co-treated with Inulin] results in increased expression of GNAI1 mRNA (PMID 36331819)
- [perfluorooctane sulfonic acid co-treated with Inulin] results in decreased expression of GNAL mRNA (PMID 36331819)
- [perfluorooctane sulfonic acid co-treated with Inulin] results in decreased expression of GNAT1 mRNA (PMID 36331819)
- [perfluorooctane sulfonic acid co-treated with Inulin] results in increased expression of GNL3 mRNA (PMID 36331819)
- [perfluorooctane sulfonic acid co-treated with Inulin] results in increased expression of GNPDA1 mRNA (PMID 36331819)
- [perfluorooctane sulfonic acid co-treated with Inulin] results in decreased expression of GOLGA2 mRNA (PMID 36331819)
- [perfluorooctane sulfonic acid co-treated with Inulin] results in decreased expression of GOLGA4 mRNA (PMID 36331819)
- [perfluorooctane sulfonic acid co-treated with Inulin] results in increased expression of GOLGA7 mRNA (PMID 36331819)
- [perfluorooctane sulfonic acid co-treated with Inulin] results in decreased expression of GOLM1 mRNA (PMID 36331819)
- [perfluorooctane sulfonic acid co-treated with Inulin] results in decreased expression of GOLT1A mRNA (PMID 36331819)
- [perfluorooctane sulfonic acid co-treated with Inulin] results in increased expression of GORASP1 mRNA (PMID 36331819)
- [perfluorooctane sulfonic acid co-treated with Inulin] results in decreased expression of GOT1 mRNA (PMID 36331819)
- [perfluorooctane sulfonic acid co-treated with Inulin] results in decreased expression of GPAA1 mRNA (PMID 36331819)
- [perfluorooctane sulfonic acid co-treated with Inulin] results in increased expression of GPAT3 mRNA (PMID 36331819)
- [perfluorooctane sulfonic acid co-treated with Inulin] results in increased expression of GPATCH1 mRNA (PMID 36331819)
- [perfluorooctane sulfonic acid co-treated with Inulin] results in increased expression of GPATCH4 mRNA (PMID 36331819)
- [perfluorooctane sulfonic acid co-treated with Inulin] results in decreased expression of GPC1 mRNA (PMID 36331819)
- [perfluorooctane sulfonic acid co-treated with Inulin] results in decreased expression of GPC4 mRNA (PMID 36331819)
- [perfluorooctane sulfonic acid co-treated with Inulin] results in decreased expression of GPD2 mRNA (PMID 36331819)
- [perfluorooctane sulfonic acid co-treated with Inulin] results in decreased expression of GPR107 mRNA (PMID 36331819)
- [perfluorooctane sulfonic acid co-treated with Inulin] results in increased expression of GPR155 mRNA (PMID 36331819)
- [perfluorooctane sulfonic acid co-treated with Inulin] results in increased expression of GPR157 mRNA (PMID 36331819)
- [perfluorooctane sulfonic acid co-treated with Inulin] results in increased expression of GPR89 mRNA (PMID 36331819)
- [perfluorooctane sulfonic acid co-treated with Inulin] results in decreased expression of GPX3 mRNA (PMID 36331819)
- [perfluorooctane sulfonic acid co-treated with Inulin] results in increased expression of GPX4 mRNA (PMID 36331819)
- [perfluorooctane sulfonic acid co-treated with Inulin] results in increased expression of GPX4-PS2 mRNA (PMID 36331819)
- [perfluorooctane sulfonic acid co-treated with Inulin] results in increased expression of GPX7 mRNA (PMID 36331819)
- [perfluorooctane sulfonic acid co-treated with Inulin] results in decreased expression of GPX8 mRNA (PMID 36331819)
- [perfluorooctane sulfonic acid co-treated with Inulin] results in increased expression of GRAMD4 mRNA (PMID 36331819)
- [perfluorooctane sulfonic acid co-treated with Inulin] results in decreased expression of GRB14 mRNA (PMID 36331819)
- [perfluorooctane sulfonic acid co-treated with Inulin] results in decreased expression of GRB7 mRNA (PMID 36331819)
- [perfluorooctane sulfonic acid co-treated with Inulin] results in decreased expression of GRHL1 mRNA (PMID 36331819)
- [perfluorooctane sulfonic acid co-treated with Inulin] results in decreased expression of GRIA3 mRNA (PMID 36331819)
- [perfluorooctane sulfonic acid co-treated with Inulin] results in increased expression of GRINA mRNA (PMID 36331819)
- [perfluorooctane sulfonic acid co-treated with Inulin] results in decreased expression of GRN mRNA (PMID 36331819)
- [perfluorooctane sulfonic acid co-treated with Inulin] results in decreased expression of GRPEL2 mRNA (PMID 36331819)
- [perfluorooctane sulfonic acid co-treated with Inulin] results in decreased expression of GSN mRNA (PMID 36331819)
- [perfluorooctane sulfonic acid co-treated with Inulin] results in decreased expression of GSPT2 mRNA (PMID 36331819)
- [perfluorooctane sulfonic acid co-treated with Inulin] results in increased expression of GSR mRNA (PMID 36331819)
- [perfluorooctane sulfonic acid co-treated with Inulin] results in increased expression of GSTA1 mRNA (PMID 36331819)
- [perfluorooctane sulfonic acid co-treated with Inulin] results in increased expression of GSTA2 mRNA (PMID 36331819)
- [perfluorooctane sulfonic acid co-treated with Inulin] results in increased expression of GSTA3 mRNA (PMID 36331819)
- [perfluorooctane sulfonic acid co-treated with Inulin] results in increased expression of GSTA4 mRNA (PMID 36331819)
- [perfluorooctane sulfonic acid co-treated with Inulin] results in increased expression of GSTM1 mRNA (PMID 36331819)
- [perfluorooctane sulfonic acid co-treated with Inulin] results in increased expression of GSTM2 mRNA (PMID 36331819)
- [perfluorooctane sulfonic acid co-treated with Inulin] results in increased expression of GSTM2-PS1 mRNA (PMID 36331819)
- [perfluorooctane sulfonic acid co-treated with Inulin] results in increased expression of GSTM3 mRNA (PMID 36331819)
- [perfluorooctane sulfonic acid co-treated with Inulin] results in increased expression of GSTM4 mRNA (PMID 36331819)
- [perfluorooctane sulfonic acid co-treated with Inulin] results in increased expression of GSTM6 mRNA (PMID 36331819)
- [perfluorooctane sulfonic acid co-treated with Inulin] results in increased expression of GSTO1 mRNA (PMID 36331819)
- [perfluorooctane sulfonic acid co-treated with Inulin] results in increased expression of GSTT1 mRNA (PMID 36331819)
- [perfluorooctane sulfonic acid co-treated with Inulin] results in increased expression of GSTT2 mRNA (PMID 36331819)
- [perfluorooctane sulfonic acid co-treated with Inulin] results in increased expression of GSTT3 mRNA (PMID 36331819)
- [perfluorooctane sulfonic acid co-treated with Inulin] results in increased expression of GTF2H3 mRNA (PMID 36331819)
- [perfluorooctane sulfonic acid co-treated with Inulin] results in increased expression of GTF2H5 mRNA (PMID 36331819)
- [perfluorooctane sulfonic acid co-treated with Inulin] results in decreased expression of GTF3C1 mRNA (PMID 36331819)
- [perfluorooctane sulfonic acid co-treated with Inulin] results in decreased expression of GTPBP1 mRNA (PMID 36331819)
- [perfluorooctane sulfonic acid co-treated with Inulin] results in decreased expression of GUCY2C mRNA (PMID 36331819)
- [perfluorooctane sulfonic acid co-treated with Inulin] results in decreased expression of GULO mRNA (PMID 36331819)
- [perfluorooctane sulfonic acid co-treated with Inulin] results in decreased expression of GULP1 mRNA (PMID 36331819)
- [perfluorooctane sulfonic acid co-treated with Inulin] results in decreased expression of GYS2 mRNA (PMID 36331819)
- [perfluorooctane sulfonic acid co-treated with Inulin] results in decreased expression of H1F0 mRNA (PMID 36331819)
- [perfluorooctane sulfonic acid co-treated with Inulin] results in increased expression of H2AL1M mRNA (PMID 36331819)
- [perfluorooctane sulfonic acid co-treated with Inulin] results in increased expression of H2BC4 mRNA (PMID 36331819)
- [perfluorooctane sulfonic acid co-treated with Inulin] results in decreased expression of H2-D1 mRNA (PMID 36331819)
- [perfluorooctane sulfonic acid co-treated with Inulin] results in increased expression of H2-K2 mRNA (PMID 36331819)
- [perfluorooctane sulfonic acid co-treated with Inulin] results in decreased expression of H2-Q2 mRNA (PMID 36331819)
- [perfluorooctane sulfonic acid co-treated with Inulin] results in decreased expression of H2-Q4 mRNA (PMID 36331819)
- [perfluorooctane sulfonic acid co-treated with Inulin] results in decreased expression of H2-Q6 mRNA (PMID 36331819)
- [perfluorooctane sulfonic acid co-treated with Inulin] results in decreased expression of H2-Q7 mRNA (PMID 36331819)
- [perfluorooctane sulfonic acid co-treated with Inulin] results in decreased expression of H2-T23 mRNA (PMID 36331819)
- [perfluorooctane sulfonic acid co-treated with Inulin] results in increased expression of H4C8 mRNA (PMID 36331819)
- [perfluorooctane sulfonic acid co-treated with Inulin] results in decreased expression of HABP2 mRNA (PMID 36331819)
- [perfluorooctane sulfonic acid co-treated with Inulin] results in increased expression of HACD1 mRNA (PMID 36331819)
- [perfluorooctane sulfonic acid co-treated with Inulin] results in increased expression of HADH mRNA (PMID 36331819)
- [perfluorooctane sulfonic acid co-treated with Inulin] results in decreased expression of HAMP mRNA (PMID 36331819)
- [perfluorooctane sulfonic acid co-treated with Inulin] results in decreased expression of HAND2 mRNA (PMID 36331819)
- [perfluorooctane sulfonic acid co-treated with Inulin] results in decreased expression of HAPLN4 mRNA (PMID 36331819)
- [perfluorooctane sulfonic acid co-treated with Inulin] results in decreased expression of HAVCR2 mRNA (PMID 36331819)
- [perfluorooctane sulfonic acid co-treated with Inulin] results in decreased expression of HC mRNA (PMID 36331819)
- [perfluorooctane sulfonic acid co-treated with Inulin] results in increased expression of HDAC11 mRNA (PMID 36331819)
- [perfluorooctane sulfonic acid co-treated with Inulin] results in increased expression of HDAC3 mRNA (PMID 36331819)
- [perfluorooctane sulfonic acid co-treated with Inulin] results in decreased expression of HEATR1 mRNA (PMID 36331819)
- [perfluorooctane sulfonic acid co-treated with Inulin] results in decreased expression of HEBP2 mRNA (PMID 36331819)
- [perfluorooctane sulfonic acid co-treated with Inulin] results in decreased expression of HECTD1 mRNA (PMID 36331819)
- [perfluorooctane sulfonic acid co-treated with Inulin] results in decreased expression of HELZ mRNA (PMID 36331819)
- [perfluorooctane sulfonic acid co-treated with Inulin] results in decreased expression of HELZ2 mRNA (PMID 36331819)
- [perfluorooctane sulfonic acid co-treated with Inulin] results in decreased expression of HERPUD1 mRNA (PMID 36331819)
- [perfluorooctane sulfonic acid co-treated with Inulin] results in decreased expression of HES1 mRNA (PMID 36331819)
- [perfluorooctane sulfonic acid co-treated with Inulin] results in increased expression of HEXA mRNA (PMID 36331819)
- [perfluorooctane sulfonic acid co-treated with Inulin] results in increased expression of HEXD mRNA (PMID 36331819)
- [perfluorooctane sulfonic acid co-treated with Inulin] results in decreased expression of HGD mRNA (PMID 36331819)
- [perfluorooctane sulfonic acid co-treated with Inulin] results in increased expression of HIBADH mRNA (PMID 36331819)
- [perfluorooctane sulfonic acid co-treated with Inulin] results in increased expression of HIBCH mRNA (PMID 36331819)
- [perfluorooctane sulfonic acid co-treated with Inulin] results in decreased expression of HIF1A mRNA (PMID 36331819)
- [perfluorooctane sulfonic acid co-treated with Inulin] results in decreased expression of HIF1AN mRNA (PMID 36331819)
- [perfluorooctane sulfonic acid co-treated with Inulin] results in decreased expression of HILPDA mRNA (PMID 36331819)
- [perfluorooctane sulfonic acid co-treated with Inulin] results in increased expression of HINT2 mRNA (PMID 36331819)
- [perfluorooctane sulfonic acid co-treated with Inulin] results in increased expression of HINT3 mRNA (PMID 36331819)
- [perfluorooctane sulfonic acid co-treated with Inulin] results in decreased expression of HIVEP2 mRNA (PMID 36331819)
- [perfluorooctane sulfonic acid co-treated with Inulin] results in decreased expression of HIVEP3 mRNA (PMID 36331819)
- [perfluorooctane sulfonic acid co-treated with Inulin] results in decreased expression of HKDC1 mRNA (PMID 36331819)
- [perfluorooctane sulfonic acid co-treated with Inulin] results in decreased expression of HMCN2 mRNA (PMID 36331819)
- [perfluorooctane sulfonic acid co-treated with Inulin] results in increased expression of HMGCL mRNA (PMID 36331819)
- [perfluorooctane sulfonic acid co-treated with Inulin] results in increased expression of HMGN1 mRNA (PMID 36331819)
- [perfluorooctane sulfonic acid co-treated with Inulin] results in decreased expression of HMGXB3 mRNA (PMID 36331819)
- [perfluorooctane sulfonic acid co-treated with Inulin] results in increased expression of HNF1AOS1 mRNA (PMID 36331819)
- [perfluorooctane sulfonic acid co-treated with Inulin] results in decreased expression of HNF1B mRNA (PMID 36331819)
- [perfluorooctane sulfonic acid co-treated with Inulin] results in decreased expression of HNF4A mRNA (PMID 36331819)
- [perfluorooctane sulfonic acid co-treated with Inulin] results in increased expression of HNF4AOS mRNA (PMID 36331819)
- [perfluorooctane sulfonic acid co-treated with Inulin] results in increased expression of HNMT mRNA (PMID 36331819)
- [perfluorooctane sulfonic acid co-treated with Inulin] results in decreased expression of HNRNPA1 mRNA (PMID 36331819)
- [perfluorooctane sulfonic acid co-treated with Inulin] results in decreased expression of HNRNPA2B1 mRNA (PMID 36331819)
- [perfluorooctane sulfonic acid co-treated with Inulin] results in decreased expression of HNRNPA3 mRNA (PMID 36331819)
- [perfluorooctane sulfonic acid co-treated with Inulin] results in decreased expression of HNRNPDL mRNA (PMID 36331819)
- [perfluorooctane sulfonic acid co-treated with Inulin] results in decreased expression of HNRNPH2 mRNA (PMID 36331819)
- [perfluorooctane sulfonic acid co-treated with Inulin] results in decreased expression of HNRNPM mRNA (PMID 36331819)
- [perfluorooctane sulfonic acid co-treated with Inulin] results in increased expression of HOOK2 mRNA (PMID 36331819)
- [perfluorooctane sulfonic acid co-treated with Inulin] results in decreased expression of HOXB4 mRNA (PMID 36331819)
- [perfluorooctane sulfonic acid co-treated with Inulin] results in increased expression of HPCAL1 mRNA (PMID 36331819)
- [perfluorooctane sulfonic acid co-treated with Inulin] results in decreased expression of HPF1 mRNA (PMID 36331819)
- [perfluorooctane sulfonic acid co-treated with Inulin] results in increased expression of HPGD mRNA (PMID 36331819)
- [perfluorooctane sulfonic acid co-treated with Inulin] results in increased expression of HPRT1 mRNA (PMID 36331819)
- [perfluorooctane sulfonic acid co-treated with Inulin] results in decreased expression of HPX mRNA (PMID 36331819)
- [perfluorooctane sulfonic acid co-treated with Inulin] results in increased expression of HRK mRNA (PMID 36331819)
- [perfluorooctane sulfonic acid co-treated with Inulin] results in decreased expression of HS3ST3B1 mRNA (PMID 36331819)
- [perfluorooctane sulfonic acid co-treated with Inulin] results in decreased expression of HS6ST1 mRNA (PMID 36331819)
- [perfluorooctane sulfonic acid co-treated with Inulin] results in decreased expression of HSD11B1 mRNA (PMID 36331819)
- [perfluorooctane sulfonic acid co-treated with Inulin] results in increased expression of HSD17B11 mRNA (PMID 36331819)
- [perfluorooctane sulfonic acid co-treated with Inulin] results in increased expression of HSD17B12 mRNA (PMID 36331819)
- [perfluorooctane sulfonic acid co-treated with Inulin] results in increased expression of HSD17B4 mRNA (PMID 36331819)
- [perfluorooctane sulfonic acid co-treated with Inulin] results in decreased expression of HSD17B7 mRNA (PMID 36331819)
- [perfluorooctane sulfonic acid co-treated with Inulin] results in increased expression of HSD3B2 mRNA (PMID 36331819)
- [perfluorooctane sulfonic acid co-treated with Inulin] results in increased expression of HSD3B3 mRNA (PMID 36331819)
- [perfluorooctane sulfonic acid co-treated with Inulin] results in decreased expression of HSD3B5 mRNA (PMID 36331819)
- [perfluorooctane sulfonic acid co-treated with Inulin] results in decreased expression of HSH2D mRNA (PMID 36331819)
- [perfluorooctane sulfonic acid co-treated with Inulin] results in decreased expression of HSP90B1 mRNA (PMID 36331819)
- [perfluorooctane sulfonic acid co-treated with Inulin] results in decreased expression of HSPA5 mRNA (PMID 36331819)
- [perfluorooctane sulfonic acid co-treated with Inulin] results in increased expression of HSPB1 mRNA (PMID 36331819)
- [perfluorooctane sulfonic acid co-treated with Inulin] results in increased expression of HSPB6 mRNA (PMID 36331819)
- [perfluorooctane sulfonic acid co-treated with Inulin] results in increased expression of HSPD1 mRNA (PMID 36331819)
- [perfluorooctane sulfonic acid co-treated with Inulin] results in increased expression of HSPE1 mRNA (PMID 36331819)
- [perfluorooctane sulfonic acid co-treated with Inulin] results in decreased expression of HSPG2 mRNA (PMID 36331819)
- [perfluorooctane sulfonic acid co-treated with Inulin] results in decreased expression of HSPH1 mRNA (PMID 36331819)
- [perfluorooctane sulfonic acid co-treated with Inulin] results in increased expression of HTATIP2 mRNA (PMID 36331819)
- [perfluorooctane sulfonic acid co-treated with Inulin] results in decreased expression of HTRA3 mRNA (PMID 36331819)
- [perfluorooctane sulfonic acid co-treated with Inulin] results in increased expression of HTT mRNA (PMID 36331819)
- [perfluorooctane sulfonic acid co-treated with Inulin] results in decreased expression of HYAL2 mRNA (PMID 36331819)
- [perfluorooctane sulfonic acid co-treated with Inulin] results in increased expression of HYI mRNA (PMID 36331819)
- [perfluorooctane sulfonic acid co-treated with Inulin] results in decreased expression of HYKK mRNA (PMID 36331819)
- [perfluorooctane sulfonic acid co-treated with Inulin] results in decreased expression of HYOU1 mRNA (PMID 36331819)
- [perfluorooctane sulfonic acid co-treated with Inulin] results in increased expression of IARS2 mRNA (PMID 36331819)
- [perfluorooctane sulfonic acid co-treated with Inulin] results in decreased expression of ICE1 mRNA (PMID 36331819)
- [perfluorooctane sulfonic acid co-treated with Inulin] results in decreased expression of ID1 mRNA (PMID 36331819)
- [perfluorooctane sulfonic acid co-treated with Inulin] results in decreased expression of ID2 mRNA (PMID 36331819)
- [perfluorooctane sulfonic acid co-treated with Inulin] results in decreased expression of ID4 mRNA (PMID 36331819)
- [perfluorooctane sulfonic acid co-treated with Inulin] results in increased expression of IDH1 mRNA (PMID 36331819)
- [perfluorooctane sulfonic acid co-treated with Inulin] results in increased expression of IDH2 mRNA (PMID 36331819)
- [perfluorooctane sulfonic acid co-treated with Inulin] results in decreased expression of IDH3A mRNA (PMID 36331819)
- [perfluorooctane sulfonic acid co-treated with Inulin] results in decreased expression of IER2 mRNA (PMID 36331819)
- [perfluorooctane sulfonic acid co-treated with Inulin] results in decreased expression of IFI203 mRNA (PMID 36331819)
